Network: HTLV-1 Tax to p16-cell cycle G1/S
KEGG network element N00494, Homo sapiens
Type: Pathogen

Definition:
TAX -| CDKN2A

Steps:
1) TAX (tax) inhibits CDKN2A.

Perturbants:
  K21857 (TAX)  tax; HTLV protein Tax-1

Genes:
  CDKN2A; cyclin dependent kinase inhibitor 2A (GeneID 1029)

Network maps:
  Cell cycle (cancer) (nt06230)
  Human T-cell leukemia virus 1 (HTLV-1) (nt06160)

Pathways:
  Human T-cell leukemia virus 1 infection (hsa05166)

Diseases:
  Adult T-cell leukemia (H00009)

References:
  Grassmann R et al. Molecular mechanisms of cellular transformation by HTLV-1 Tax. Oncogene 24:5976-85 (2005) doi:10.1038/sj.onc.1208978
  Hasui K et al. Development of ultra-super sensitive immunohistochemistry and its application to the etiological study of adult T-cell leukemia/lymphoma. Acta Histochem Cytochem 45:83-106 (2012) doi:10.1267/ahc.11034
